Ortholog: ubiquitin thioesterase otulin
KEGG ortholog K18343
Symbol: OTULIN
EC: 3.4.19.12

Diseases
* Primary immunodeficiency disease (H01725)
* Autoinflammation, panniculitis, and dermatosis syndrome (H02414)

Functional classification
* KEGG Orthology (KO) > Brite Hierarchies > Protein families: genetic information processing > Ubiquitin system
* Enzymes > 3. Hydrolases > 3.4  Acting on peptide bonds (peptidases) > 3.4.19  Omega peptidases > 3.4.19.12  ubiquitinyl hydrolase 1
* Ubiquitin system > Deubiquitinating enzyme (DUB) > Ubiquitin-specific proteases (UBPs) > OTU

Genes in model organisms
* Homo sapiens (human): OTULIN
* Mus musculus (house mouse): Otulin
* Rattus norvegicus (rat): Otulin

Cross-references
* GO: 0004843

References
* Rivkin E et al. The linear ubiquitin-specific deubiquitinase gumby regulates angiogenesis. Nature 498:318-24 (2013) PMID:23708998
